Relations of Homo sapiens STMN3 in PhosphoSitePlus, through Pathway Commons

STMN3 has its phosphorylation controlled by CDK5 [PMID 22115753, 22577147, 23312004, 23749302, 24589734, 24719451 and 1 more]; GSK3A [PMID 22577147, 24589734]; GSK3B [PMID 22577147, 24589734]; MAPK1 [PMID 22115753, 22577147, 23312004, 23749302, 24719451, 27251275]; MAPK8 [PMID 22577147, 24589734].